Relations of Homo sapiens CDK16 in Comparative Toxicogenomics Database, through Pathway Commons
Gene-to-gene relations here were derived automatically, often by joining two papers through a shared chemical. They need not mean that one gene acts on the other.

CDK16 has its expression controlled by NOG [PMID 27188386].
CDK16 is affected by CGP 52608 [PMID 28238834]; FR900359 [PMID 37730182]; LY294002 [PMID 12710931]; N-methyl-4-phenylpyridinium; Vanadium [PMID 19000753]; all-trans-retinoic acid [PMID 16054129]; benzo[a]pyrene diol epoxide I [PMID 19150397]; bisphenol A [PMID 33376534]; cadmium atom [PMID 35301059]; caffeine [PMID 35688186]; coumarin [PMID 35688186]; cyclosporin A [PMID 25562108]; dimethylarsinous acid [PMID 23487506]; dorsomorphin [PMID 27188386]; hydroquinone O-beta-D-glucopyranoside [PMID 17103032]; methylarsonous acid [PMID 23487506]; ozone [PMID 35430440]; thimerosal [PMID 27188386]; valproic acid [PMID 21427059, 23179753, 26272509, 27188386, 29154799].
CDK16 is in a complex with RORA.